Compound: Platycodin D
KEGG compound C17410

Properties
* Formula: C57H92O28
* Exact mass: 1224.5775
* Mol weight: 1225.32

Classification
* Phytochemical compounds > Terpenoids > Triterpenoids (C30) > Dammarenes

Cross-references
* CAS: 58479-68-8
* PubChem: 96023760
* ChEBI: 70436
* J-GLOBAL: J936.354H
